Operon: leuE
Species: Escherichia coli K-12 MG1655
Database: RegulonDB 14.5
Location: 1880121-1880759, reverse strand
Promoter sequences: the transcription start is the capital letter

Genes in order:
1. leuE (b1798): leucine exporter

Transcription units:
- leuE, from promoter leuEp, start -41 from leuE, sequence atcaggttaaaacctgattttctcctttctaagccgctacagattggttagcatattcacCtttaatcgcgcatgatcgaa; repressed by Lrp-L-leucine. Weak evidence.
